MNXR119818: sn-1 acyl-lipid omega-3 desaturase (ferredoxin)

Reaction: a 1-gamma-linolenoyl 2-acyl-sn-glycerol 3-phosphate + 2 a reduced ferredoxin [iron-sulfur] cluster + O2 = a 1-stearidonoyl 2-acyl-sn-glycerol 3-phosphate + 2 an oxidized ferredoxin [iron-sulfur] cluster + 2 H2O
Not balanced or not checked.
EC numbers: 1.14.19.36 (sn-1 acyl-lipid omega-3 desaturase (ferredoxin))

The same reaction in each source database:
- MetaCyc RXN-16070: a 1-gamma-linolenoyl 2-acyl-sn-glycerol 3-phosphate + dioxygen + 2 a reduced ferredoxin [iron-sulfur] cluster + 2 H+ => a 1-stearidonoyl 2-acyl-sn-glycerol 3-phosphate + 2 H2O + 2 an oxidized ferredoxin [iron-sulfur] cluster
